cholest-4-en-3-one + 2 reduced [2Fe-2S]-[ferredoxin] + O2 + 2 H(+) = (25S)-3-oxocholest-4-en-26-ol + 2 oxidized [2Fe-2S]-[ferredoxin] + H2O
Rhea reaction RHEA:31943

Left side:
- cholest-4-en-3-one: CHEBI:16175; formula C27H44O, charge 0; SMILES CC(C)CCC[C@@H](C)[C@H]1CC[C@H]2[C@@H]3CCC4=CC(=O)CC[C@]4(C)[C@H]3CC[C@]12C
- O2 [dioxygen]: CHEBI:15379; formula O2, charge 0; SMILES O=O
- 2 x reduced [2Fe-2S]-[ferredoxin]: GENERIC:10001; reactive part [2Fe-2S](1+) (CHEBI:33738)
- 2 x H(+) [hydron]: CHEBI:15378; formula H, charge 1; SMILES [H+]
Right side:
- (25S)-3-oxocholest-4-en-26-ol [(25S)-26-hydroxycholest-4-en-3-one]: CHEBI:83860; formula C27H44O2, charge 0; SMILES C[C@H](CO)CCC[C@@H](C)[C@H]1CC[C@H]2[C@@H]3CCC4=CC(=O)CC[C@]4(C)[C@H]3CC[C@]12C
- H2O [water]: CHEBI:15377; formula H2O, charge 0; SMILES O
- 2 x oxidized [2Fe-2S]-[ferredoxin]: GENERIC:10000; reactive part [2Fe-2S](2+) (CHEBI:33737)
Reaction SMILES (left to right): [H][C@@]12CCC3=CC(=O)CC[C@]3(C)[C@@]1([H])CC[C@@]1(C)[C@@]2([H])CC[C@]1([H])[C@H](C)CCCC(C)C.S1[Fe]S[Fe+]1.S1[Fe]S[Fe+]1.O=O.[H+].[H+]>>[H][C@@]12CC/C3=C/C(=O)CC[C@]3(C)[C@@]1([H])CC[C@@]1(C)[C@@]2([H])CC[C@]1([H])[C@H](C)CCC[C@H](C)CO.S1[Fe+]S[Fe+]1.S1[Fe+]S[Fe+]1.[H]O[H]
Status: approved, chemically balanced.
Cross-references: MetaCyc RXN-12848; KEGG R09859
Comment: RHEA:31943 part of RHEA:51564.

Enzymes curated in Swiss-Prot (1 proteins, 1 organisms):
- Mycobacterium tuberculosis (strain ATCC 25618 / H37Rv): cyp125, Steroid C26-monooxygenase (P9WPP1; physiological direction left-to-right; experimental; PMID:20843794)

Literature: PMID:19843222, PMID:19846551
